EC 2.7.1.39, homoserine kinase (SABIO-RK enzyme)
Other names: ATP:L-homoserine O-phosphotransferase; homoserine kinase (phosphorylating); HSK
Class: Transferases > Transferring phosphorous-containing groups > Phosphotransferases with an alcohol group as acceptor

Reactions measured:
- ATP + L-Homoserine <-> ADP + O-Phospho-L-homoserine
- ATP + D-Homoserine <-> ADP + O-Phospho-D-homoserine
- ATP + L-Aspartate 4-semialdehyde <-> ADP + 4-Phospho-L-aspartate
- ATP + L-2-Amino-1,4-butanediol <-> ADP + 4-O-Phosphono-(S)-2-amino-1,4-butandiol
- ATP + L-2-Amino-5-hydroxyvalerate <-> ADP + 5-O-Phosphono-L-2-amino-5-hydroxypentanoate
- ATP + L-Homoserine methyl ester <-> ADP + O-Phospho-L-homoserine methyl ester
- ATP + L-Homoserine ethyl ester <-> ADP + O-Phospho-L-homoserine ethyl ester
- ATP + L-Homoserine isopropyl ester <-> ADP + O-Phospho-L-homoserine isopropyl ester
- ATP + L-Homoserine n-propyl ester <-> ADP + O-Phospho-L-homoserine n-propyl ester
- ATP + L-Homoserine isobutyl ester <-> ADP + O-Phospho-L-homoserine isobutyl ester
- ATP + L-Homoserine n-butyl ester <-> ADP + O-Phospho-L-homoserine n-butyl ester